Ortholog: nucleoporin GLE1
KEGG ortholog K18723
Symbol: GLE1

Pathways:
- Nucleocytoplasmic transport (map03013)
- mRNA surveillance pathway (map03015)
- Amyotrophic lateral sclerosis (map05014)

Diseases:
- Lethal congenital contractural syndrome (H00865)
- Congenital arthrogryposis with anterior horn cell disease (H01030)

Functional classification:
- KEGG Orthology (KO) > Brite Hierarchies > Protein families: genetic information processing > Messenger RNA biogenesis
- Messenger RNA biogenesis > Eukaryotic type > mRNA surveillance and transport factors > Transport factors > Nuclear pore complex

Genes in model organisms:
- Homo sapiens (human): GLE1
- Mus musculus (house mouse): Gle1
- Drosophila melanogaster (fruit fly): Gle1
- Saccharomyces cerevisiae (budding yeast): GLE1
- Arabidopsis thaliana (thale cress): GLE1
- Rattus norvegicus (rat): Gle1, Gle1l1
- Danio rerio (zebrafish): gle1
- Schizosaccharomyces pombe (fission yeast): gle1
- Oryza sativa japonica (Japanese rice): 4329863

Cross-references:
- TC: 1.I.1.1 3.A.18.1

References:
- Kendirgi F et al. Interaction between the shuttling mRNA export factor Gle1 and the nucleoporin hCG1: a conserved mechanism in the export of Hsp70 mRNA. Mol Biol Cell 16:4304-15 (2005) doi:10.1091/mbc.E04-11-0998
- Montpetit B et al. A conserved mechanism of DEAD-box ATPase activation by nucleoporins and InsP6 in mRNA export. Nature 472:238-42 (2011) doi:10.1038/nature09862
- Watkins JL et al. The human homologue of Saccharomyces cerevisiae Gle1p is required for poly(A)+ RNA export. Proc Natl Acad Sci U S A 95:6779-84 (1998) PMID:9618489
